Reaction: NADP+ + D-Glucose <-> H+ + NADPH + D-Gluconate (SABIO-RK)

Sulfolobus solfataricus: glucose 1-dehydrogenase (EC 1.1.1.47), gdh (O93715). Source: Metabolic pathway promiscuity in the archaeon Sulfolobus solfataricus revealed by studies on glucose dehydrogenase and 2-keto-3-deoxygluconate aldolase (PMID 12824170).
  - NADP+ + D-Glucose => NADPH + D-Gluconate + H+; pH 7.5, 70 °C; concentration(NADP+) 0.001 M, Km(D-Glucose) 0.0012 ± 2e-05 M
  - D-Glucose + NADP+ => H+ + NADPH + D-Gluconate; recombinant; pH 7.5, 70 °C; kcat/Km(D-Glucose) 3.67e+04 M^-1 s^-1, concentration(NADP+) 0.001 M, Km(D-Glucose) 0.0013 ± 5e-05 M, Vmax 0.001167 ± 3.333e-05 katal g^-1, kcat 47.7 s^-1
Sulfolobus solfataricus: glucose 1-dehydrogenase (EC 1.1.1.47), gdh (O93715). Source: The structural basis of substrate promiscuity in glucose dehydrogenase from the hyperthermophilic archaeon Sulfolobus solfataricus (PMID 16556607).
  - D-Glucose + NADP+ => D-Gluconate + H+ + NADPH
  values for mutant T41A, pH 7.5, 70.0 °C: Km(D-Glucose) 0.0333 M, kcat(D-Glucose) 14 s^-1, kcat/Km(D-Glucose) 400 M^-1 s^-1
  values for mutant T41V, pH 7.5, 70.0 °C: Km(D-Glucose) 0.059 M, kcat(D-Glucose) 4 s^-1, kcat/Km(D-Glucose) 70 M^-1 s^-1